Hydroflumethiazide (JAN/USP/INN)
KEGG drug D00654
Also called: Saluron (TN)

Properties
Formula: C8H8F3N3O4S2
Exact mass: 330.9908
Mol weight: 331.30

Efficacy
Antihypertensive, Diuretic, Na+-Cl- symport inhibitor

Targets
SLC12A3 (TSC)
SLC12A1 (NKCC2)

Class
Cardiovascular agent
DG03231  Antihypertensive
DG01749  Thiazide diuretic
DG01690  Sulfonamide diuretic
DG01749  Thiazide diuretic

Classification
Anatomical Therapeutic Chemical (ATC) classification > C CARDIOVASCULAR SYSTEM > C03 DIURETICS > C03A LOW-CEILING DIURETICS, THIAZIDES > C03AA Thiazides, plain > C03AA02 Hydroflumethiazide
Drug groups > Cardiovascular agent > DG03231  Antihypertensive > DG01749  Thiazide diuretic
Drug groups > Cardiovascular agent > DG01690  Sulfonamide diuretic > DG01749  Thiazide diuretic
Target-based classification of drugs > Transporters > Solute carrier family > SLC12 > SLC12A1 (NKCC2)
Target-based classification of drugs > Transporters > Solute carrier family > SLC12 > SLC12A3 (TSC)

Comment
Thiazides
Same as: C07763
ATC code: C03AA02

Cross-references
CAS: 135-09-1
PubChem: 7847720
PDB-CCD: HFZ[PDBj]
LigandBox: D00654
NIKKAJI: J2.529A
